Pathway figure: Network and pathway structure for biologically informative priors in the cancer drug response data study
Paper: Integrating biological knowledge into variable selection: an empirical Bayes approach with an application in cancer biology. Steven M Hill, et al. BMC Bioinformatics. 2012;13:94-94. PMC3503557, F5
Possible Homo sapiens genes, matched automatically to the figure's text: ERBB2, PDK1, SHC1, SRC, AKT1, MTOR, BAD, BRCA1, CDK1, CDK2, CREB1

Caption: Network and pathway structure for biologically informative priors in the cancer drug response data study. Network constructed using information from cellsignal.com. Square nodes represent fully connected subnetworks consisting of iso-forms and phospho-forms of the named protein (see Additional file ). Node colouring represents pathway structure. Red, blue, yellow, green and purple nodes denote 5 pathways. Orange nodes are in both the red and yellow pathways. Light grey nodes are in all 5 pathways. Dark grey node is in all pathways except the purple pathway. White nodes are not assigned to a pathway.
